EC 2.3.1.26: sterol O-acyltransferase (BRENDA) (part 9 of 13)
Reaction: acyl-CoA + cholesterol = CoA + cholesterol ester

IC50 (continued):
- 0.0845 mM for (1R)-1-(5,8-dihydroxy-1,4-dioxo-1,4-dihydronaphthalen-2-yl)-4-methylpent-3-en-1-yl pentanoate; Homo sapiens [An 2007]
- 0.0875 mM for 2-[(2E,6Z,8E,10E)-dodeca-2,6,8,10-tetraenoylamino]-1,1-dimethylethyl acetate (IC50: 0.0875 mM); Homo sapiens [Park 2007]
- 0.0875 mM for beta-sanshool acetate; Homo sapiens [Park 2007]
- 0.09 mM for dehydropipernonaline; Rattus norvegicus [Rho 2007]
- 0.0948 mM for (1R)-1-(5,8-dihydroxy-1,4-dioxo-1,4-dihydronaphthalen-2-yl)-4-methylpent-3-en-1-yl pentanoate; Homo sapiens [An 2007]
- 0.096 mM for biseokeaniamide C (cell-based assay, 37°C, pH not specified in the publication); Homo sapiens [Iwasaki 2017]
- 0.1 mM for K-604 (isoform ACAT-1, semniferous tubules); Mus musculus [Chen 2009]
- 0.1 mM for phenochalasin A (IC50: above 0.1 mM, ACAT1); Chlorocebus aethiops [Ohshiro 2007]
- 0.1 mM for phenochalasin A (IC50: above 0.1 mM, ACAT2); Chlorocebus aethiops [Ohshiro 2007]
- 0.1 mM for phenochalasin A (enzyme assay); Cricetulus griseus [Ohshiro 2007]
- 0.102 mM for (24R)-ethylcholest-5-ene-3,7-diol; Homo sapiens [Lee 2008]
- 0.1028 mM for 2-[4-[2-(benzimidazol-2-ylthio)ethyl]piperazin-1-yl]-N-[2,4-bis(methylthio)-6-methyl-3-pyridyl]acetamide (recombinant ACAT-2); Homo sapiens [Ikenoya 2007]
- 0.1122 mM for acetylshikonin; Homo sapiens [An 2007]
- 0.1263 mM for (3S,4aR,6S,6aS,12R,12aS,12bS)-3-(acetyloxy)-4-[[(2,4-dimethoxyphenyl)methyl]carbamoyl]-12-hydroxy-4,6a,12b-trimethyl-11-oxo-9-(pyridin-3-yl)-1,3,4,4a,5,6,6a,12,12a,12b-decahydro-2H,11H-naphtho[2,1-b]pyrano[3,4-e]pyran-6-yl 4-cyanobenzoate (isozyme ACAT1, pH and temperature not specified in the publication); Homo sapiens [Ohtawa 2013b]
- 0.1289 mM for acetylshikonin; Homo sapiens [An 2007]
- 0.1382 mM for shikonin; Homo sapiens [An 2007]
- 0.16 mM for 5,5'-dibutoxy-2,2'-bifuran; Homo sapiens [Song 2008]
- 0.1698 mM for beta-hydroxyisovalerylshikonin; Homo sapiens [An 2007]
- 0.1869 mM for beta-hydroxyisovalerylshikonin; Homo sapiens [An 2007]
- 0.19 mM for 5,5'-dibutoxy-2,2'-bifuran; Homo sapiens [Song 2008]
- 0.2 mM for 5alpha,8alpha-epidioxy-24(R)-methylcholesta-6,22-diene-3beta-ol; Homo sapiens [Lee 2008]
- 0.7 mM for K97-0239B (IC50: above 0.7 mM, ACAT2); Chlorocebus aethiops [Ohshiro 2007]
- 1 mM for K-604 (isoform ACAT-2, semniferous tubules); Mus musculus [Chen 2009]
- for (1R,3R,7R)-1-[(1S)-1-hydroxypropyl]-3,7-diphenyl-6-[(1S)-1-phenylethyl]-2-oxa-6-azaspiro[3.3]heptan-5-one (45% inhibition, reference standard lovastatin, literature data reference IC50 = 0.012 mM, 0.0168 mM when concurrently tested); Mammalia [Benfatti 2007]
- for (1R,3R,7S)-1-[(1S)-1-hydroxypropyl]-3,7-diphenyl-6-[(1S)-1-phenylethyl]-2-oxa-6-azaspiro[3.3]heptan-5-one (66% inhibition, reference standard lovastatin, literature data reference IC50 = 0.012 mM, 0.0168 mM when concurrently tested); Mammalia [Benfatti 2007]
- for (3R,5S,7S,8R)-7-ethyl-8-hydroxy-3,5-diphenyl-2-[(1R)-1-phenylethyl]-6-oxa-2-azaspiro[3.4]octan-1-one (27% inhibition, reference standard lovastatin, literature data reference IC50 = 0.012 mM, 0.0168 mM when concurrently tested); Mammalia [Benfatti 2007]
- for (3S,4S)-3-[(1R,2R)-2-azido-1-hydroxybutyl]-3-bromo-4-phenyl-1-[(1S)-1-phenylethyl]azetidin-2-one (65% inhibition, reference standard lovastatin, literature data reference IC50 = 0.012 mM, 0.0168 mM when concurrently tested); Mammalia [Benfatti 2007]
- for (3S,4S)-3-[(1S,2S)-2-azido-1-hydroxybutyl]-3-bromo-4-phenyl-1-[(1S)-1-phenylethyl]azetidin-2-one (60% inhibition, reference standard lovastatin, literature data reference IC50 = 0.012 mM, 0.0168 mM when concurrently tested); Mammalia [Benfatti 2007]
- for (3S,5S,7S,8R)-7-ethyl-8-hydroxy-3,5-diphenyl-2-[(1R)-1-phenylethyl]-6-oxa-2-azaspiro[3.4]octan-1-one (23% inhibition, reference standard lovastatin, literature data reference IC50 = 0.012 mM, 0.0168 mM when concurrently tested); Mammalia [Benfatti 2007]
- for (4S)-3-[(1R,2S)-2-azido-1-hydroxybutyl]-3-[(S)-hydroxy(phenyl)methyl]-4-phenyl-1-[(1S)-1-phenylethyl]azetidin-2-one (87% inhibition, reference standard lovastatin, literature data reference IC50 = 0.012 mM, 0.0168 mM when concurrently tested); Mammalia [Benfatti 2007]
- for (4S)-3-[(1S,2R)-2-azido-1-hydroxybutyl]-3-[(R)-hydroxy(phenyl)methyl]-4-phenyl-1-[(1S)-1-phenylethyl]azetidin-2-one (79% inhibition, reference standard lovastatin, literature data reference IC50 = 0.012 mM, 0.0168 mM when concurrently tested); Mammalia [Benfatti 2007]

KM:
- ACAT1 is an allosteric enzyme, modeling, overview; Mus musculus [Rogers 2015]
- ACAT1 is an allosteric enzyme, modeling, overview. When assayed in reconstituted liposomes or in mixed micelles, the purified recombinant enzyme responds to cholesterol as its substrate in a sigmoidal manner, kinetic analysis; Homo sapiens [Rogers 2015]
- ACAT2 is an allosteric enzyme, modeling, overview; Mus musculus [Rogers 2015]
- ACAT2 is an allosteric enzyme, modeling, overview. The enzyme responds to cholesterol as its substrate in a sigmoidal manner, kinetic analysis; Homo sapiens [Rogers 2015]
- use of kinetic parameters such as Km is of limited value due to the physical properties of oleoyl-CoA in solution and the addition of serum albumin to the assay; Rattus norvegicus [Billheimer 1985]
- 0.00000266 mM for cis-9-octadecenoyl-CoA (pyripyropene A-insensitive chimera A2:1-479); Chlorocebus aethiops [Das 2008a]
- 0.00000333 mM for cis-9-octadecenoyl-CoA (pyripyropene A-insensitive chimera A2:1-428); Chlorocebus aethiops [Das 2008a]
- 0.00000553 mM for cis-9-octadecenoyl-CoA (wild typeACAT2); Chlorocebus aethiops [Das 2008a]
- 0.00000587 mM for cis-9-octadecenoyl-CoA (pyripyropene A-insensitive mutant A2S494C); Chlorocebus aethiops [Das 2008a]
- 0.000008094 mM for cis-9-octadecenoyl-CoA (pyripyropene A-insensitive mutant A2V493L); Chlorocebus aethiops [Das 2008a]
- 0.00001218 mM for cis-9-octadecenoyl-CoA (pyripyropene A-insensitive mutant A2Q492L); Chlorocebus aethiops [Das 2008a]
- 0.0012 mM for pregnenolone (pH 7.4, 37°C, with cholesterol (0.32 mM). Without cholesterol, the Km for pregnenolone is too high to be measurable); Homo sapiens [Rogers 2012]
- 0.0013 mM for oleoyl-CoA (pH and temperature not specified in the publication); Homo sapiens [Chang 2010]
- 0.00163 mM for cholesterol; Candida albicans [Kim 2004]
- 0.0022 mM for elaidoyl-CoA; Rattus norvegicus [Sgoutas 1970]
- 0.0028 mM for linoleoyl-CoA; Rattus norvegicus [Sgoutas 1970]
- 0.004 mM for oleoyl-CoA; Rattus norvegicus, Sus scrofa [Sgoutas 1970, Chang 1983]
- 0.00462 mM for oleoyl-CoA; Homo sapiens [Ikenoya 2007]
- 0.0064 mM for stearoyl-CoA (pH and temperature not specified in the publication); Homo sapiens [Chang 2010]
- 0.0072 mM for oleoyl-CoA (HisACAT1, mutant HisACAT1/P64); Homo sapiens [Yu 2002]
- 0.00999 mM for oleoyl-CoA; Homo sapiens [Ikenoya 2007]
- 0.0154 mM for oleoyl-CoA (mutant HisACAT1/1-65); Homo sapiens [Yu 2002]
- 0.025 mM for oleoyl-CoA (bound to acyl-CoA binding protein); Homo sapiens [Kerkhoff 1997]
- 0.03 mM for oleoyl-CoA (in the absence of acyl-CoA binding protein); Homo sapiens [Kerkhoff 1997]
- 0.038 mM for oleoyl-CoA; Homo sapiens [Simpson 1980]
- 0.038 mM for palmitoyl-CoA; Mus musculus [Kaduce 1978]
- 0.055 mM for oleoyl-CoA; Rattus norvegicus [Billheimer 1985]
- 0.06 mM for cholesterol (with oleoyl-CoA); Saccharomyces cerevisiae [Taketani 1979]
- 0.069 mM for oleoyl-CoA; Saccharomyces cerevisiae [Taketani 1979]

Specific activity:
- activation of the enzyme by adding 25-hydroxycholesterol to intact cells or to cell-free extracts; Homo sapiens [Cheng 1995]
- assay method; Homo sapiens, Rattus norvegicus, Sus scrofa, Helicoverpa zea, Cricetulus griseus, Cavia porcellus, Mus musculus, Oryctolagus cuniculus, Platyrrhini, Columba sp. [Billheimer 1985, Chang 1983]
- comparison of enzyme activities of cells grown in fetal calf serum medium and in delipidated serum medium; Cricetulus griseus, Homo sapiens [Doolittle 1982b, Cadigan 1988]
- enhancement of activity following 8-11 weeks of cholesterol feeding; Oryctolagus cuniculus [Brecher 1980, Chang 1997]
- overview: effect of fasting, feeding with cholesterol or cholate, atherogenic diet administration of Triton WR 1339 and administration of mevanolactone, evidence for a circadian rhythm; Rattus norvegicus [Erickson 1980]
- overview: enzyme activity at various days of development with and without exogenous cholesterol; Alligator mississippiensis [Vajda 1999]
- overview: enzyme activity under various conditions; Mus musculus [Kaduce 1978]
- overview: normal and cholesterol-fed organs; Oryctolagus cuniculus [Kinnunen 1988]
- overview: specific activities in microsomes stored at -40°C for up to 6 weeeks; Gallus gallus [Marco 1986]
- the enzyme activity of a stable clone of H293 cells expressing HisACAT1/Flag is about 9-10times higher than that of a stable clone of CHO cells either expressing hACAT1 or expressing HisACAT1; Homo sapiens [Chang 2010]
- when yeast-expressed enzyme activity is measured in the presence of ergosterol liposomes, specific activity is reduced more than 80%, recombinant enzyme is active but unable to esterify ergosterol efficiently; Homo sapiens [Yu 1996]
- 0.0000053-0.000008 µmol/min/mg; Homo sapiens [Kerkhoff 1997]
- 0.0000178 µmol/min/mg (microsomal preparation); Gallus gallus [Marco 1986]
- 0.0000222 µmol/min/mg (microsomes); Mus musculus [Kaduce 1978]
- 0.0000293 µmol/min/mg (ACAT2 activity, effect on ChSI on hepatic ACAT2 expression, high cholesterol synthesis inhibition, high ChSI); Homo sapiens [Parini 2008]
- 0.0000333 µmol/min/mg (ACAT2 activity, effect on ChSI on hepatic ACAT2 expression, low cholesterol synthesis inhibition, low ChSI); Homo sapiens [Parini 2008]
- 0.0000377 µmol/min/mg (ACAT2 activity, effect on cholesterol synthesis inhibition on hepatic ACAT2 expression, placebo); Homo sapiens [Parini 2008]
- 0.00005 µmol/min/mg (whole homogenate of biopsies from distal duodenum-proximal jejunum); Homo sapiens [Helgerud 1981]
- 0.000053 µmol/min/mg (microsomal preparations from ileum, mean value); Homo sapiens [Helgerud 1981]
- 0.0000582 µmol/min/mg (microsomal fraction without 25-hydroycholesterol); Rattus norvegicus [Bhuvaneswaran 1997]
- 0.00006 µmol/min/mg (cholesterol added in Tween 80); Rattus norvegicus [Balasubramaniam 1978]
- 0.000062 µmol/min/mg (microsomal preparations from duodenum, mean value); Homo sapiens [Helgerud 1981]
- 0.000063 µmol/min/mg (cholesterol added in acetone); Rattus norvegicus [Balasubramaniam 1978]
- 0.00008 µmol/min/mg (solubilized enzyme); Sus scrofa [Chang 1983, Doolittle 1982a]
- 0.000081 µmol/min/mg (ACAT activity in liver, 100 mg/kg/day esculeoside A); Mus musculus [Fujiwara 2007]
- 0.000088 µmol/min/mg (ACAT activity in peritoneal macrophage, 100 mg/kg/day esculeoside A); Mus musculus [Fujiwara 2007]
- 0.000089 µmol/min/mg (microsomes + 5 mM ATP + 50 mM NaF + 5 mM MgCl2 + 0.005 mM cAMP + 0.005 mg protein kinase); Bos taurus [Suckling 1983]
- 0.000093 µmol/min/mg (microsomes + 5 mM ATP); Bos taurus [Suckling 1983]
- 0.0000982 µmol/min/mg (microsomal fraction with 25-hydroycholesterol); Rattus norvegicus [Bhuvaneswaran 1997]
- 0.000099 µmol/min/mg (microsomes + 5 mM ATP + 50 mM NaF + 5 mM MgCl2); Bos taurus [Suckling 1983]
- 0.0001042 µmol/min/mg (aortic microsomal preparation); Oryctolagus cuniculus [Brecher 1980]
- 0.000117 µmol/min/mg (control microsomes); Bos taurus [Suckling 1983]
- 0.000126 µmol/min/mg (microsomes + 5 mM MgCl2 + 50 mM NaF); Bos taurus [Suckling 1983]
- 0.000132 µmol/min/mg (microsomes + 50 mM NaF); Bos taurus [Suckling 1983]
- 0.000144 µmol/min/mg (ACAT activity in intestine, 100 mg/kg/day esculeoside A); Mus musculus [Fujiwara 2007]
- 0.000144 µmol/min/mg (ACAT activity in intestine, control); Mus musculus [Fujiwara 2007]
- 0.00015 µmol/min/mg (ACAT activity in peritoneal macrophage, control); Mus musculus [Fujiwara 2007]
- 0.00015 µmol/min/mg (kidney microsomes); Platyrrhini [Lee 2000]
- 0.000156 µmol/min/mg (ACAT activity in liver, control); Mus musculus [Fujiwara 2007]
- 0.000169 µmol/min/mg (microsomes + 5 mM MgCl2); Bos taurus [Suckling 1983]
- 0.00021 µmol/min/mg (microsomal preparations from jejunum, mean value); Homo sapiens [Helgerud 1981]
- 0.000368 µmol/min/mg (day 30 of development, endogenous cholesterol as substrate); Alligator mississippiensis [Vajda 1999]
- 0.000808 µmol/min/mg (microsomal preparation from day 40 of development measured at 33°C); Alligator mississippiensis [Vajda 1999]
- 0.000824 µmol/min/mg (microsomal preparation from day 40 of development measured at 37°C); Alligator mississippiensis [Vajda 1999]
- 0.00087 µmol/min/mg (small intestine microsomes); Platyrrhini [Lee 2000]
- 0.0009 µmol/min/mg (recombinant enzyme); Homo sapiens [Yu 1996]
- 0.0012 µmol/min/mg (recombinant enzyme ACAT1, vector: pcDNA3+, cell type: AC29); Platyrrhini [Anderson 1998]
- 0.00135 µmol/min/mg (liver microsomes); Platyrrhini [Lee 2000]
- 0.001585 µmol/min/mg (day 50 of development, endogenous cholesterol as substrate); Alligator mississippiensis [Vajda 1999]
- 0.0017 µmol/min/mg (liver microsomes); Rattus norvegicus [Anderson 1998]
- 0.0019 µmol/min/mg (recombinant enzyme ACAT2, vector: pCMV5, cell type: AC29); Platyrrhini [Anderson 1998]
- 0.0022 µmol/min/mg (recombinant enzyme ACAT2, vector: pcDNA3+, cell type: AC29); Platyrrhini [Anderson 1998]
- 0.0037 µmol/min/mg (adrenal microsomes); Platyrrhini [Lee 2000]
- 0.0038 µmol/min/mg (recombinant enzyme ACAT2, vector: pcDNA3+, cell type: COS); Platyrrhini [Anderson 1998]
- 0.00561 µmol/min/mg (TNFalpha treatment, duration 1 h); Homo sapiens [He 2007]
- 0.00562 µmol/min/mg (TNFalpha treatment, duration 0 h); Homo sapiens [He 2007]
- 0.00562 µmol/min/mg (TNFalpha treatment, duration 0.5 h); Homo sapiens [He 2007]
- 0.00842 µmol/min/mg (TNFalpha treatment, duration 2 h); Homo sapiens [He 2007]
- 0.00868 µmol/min/mg (TNFalpha treatment, duration 6 h); Homo sapiens [He 2007]
- 0.0102 µmol/min/mg (TNFalpha treatment, duration 12 h); Homo sapiens [He 2007]
- 0.01121 µmol/min/mg (TNFalpha treatment, duration 24 h); Homo sapiens [He 2007]
- 0.0127 µmol/min/mg (ACAT2 activity in HuH-7 cells, control); Homo sapiens [Pramfalk 2007]
- 0.015 µmol/min/mg (partially purified enzyme); Sus scrofa [Chang 1983, Doolittle 1982a]
- 0.0192 µmol/min/mg (ACAT2 activity in HuH-7 cells, 30 microM HDL cholesterol); Homo sapiens [Pramfalk 2007]
- 0.02041 µmol/min/mg (TNFalpha treatment, duration 48 h); Homo sapiens [He 2007]
- 0.0347 µmol/min/mg (ACAT2 activity in HuH-7 cells, 0.5 mM LDL cholesterol); Homo sapiens [Pramfalk 2007]
- 0.039 µmol/min/mg (ACAT2 activity in HuH-7 cells, control); Homo sapiens [Pramfalk 2007]
- 0.0558 µmol/min/mg (ACAT1 activity in HuH-7 cells, control); Homo sapiens [Pramfalk 2007]
- 0.0701 µmol/min/mg (ACAT1 activity in HuH-7 cells, 0.5 mM LDL cholesterol); Homo sapiens [Pramfalk 2007]
- 0.086 µmol/min/mg (ACAT1 activity in HuH-7 cells, control); Homo sapiens [Pramfalk 2007]
- 0.0946 µmol/min/mg (ACAT2 activity in HuH-7 cells, 0.1 mM free cholesterol); Homo sapiens [Pramfalk 2007]
- 0.1102 µmol/min/mg (ACAT1 activity in HuH-7 cells, 0.1 mM free cholesterol); Homo sapiens [Pramfalk 2007]
- 0.1861 µmol/min/mg (ACAT1 activity in HuH-7 cells, 30 microM HDL cholesterol); Homo sapiens [Pramfalk 2007]
- 2210 µmol/min/mg (ACAT2 activity in Hep-G2 cells, control); Homo sapiens [Pramfalk 2007]
- 3220 µmol/min/mg (ACAT2 activity in Hep-G2 cells, control); Homo sapiens [Pramfalk 2007]
- 4650 µmol/min/mg (ACAT1 activity in Hep-G2 cells, 1.5 mM LDL cholesterol); Homo sapiens [Pramfalk 2007]
- 4730 µmol/min/mg (ACAT1 activity in Hep-G2 cells, 1 mM HDL cholesterol); Homo sapiens [Pramfalk 2007]
- 4980 µmol/min/mg (ACAT1 activity in Hep-G2 cells, control); Homo sapiens [Pramfalk 2007]
- 5030 µmol/min/mg (ACAT2 activity in Hep-G2 cells, 1.5 mM LDL cholesterol); Homo sapiens [Pramfalk 2007]
- 5750 µmol/min/mg (ACAT1 activity in Hep-G2 cells, control); Homo sapiens [Pramfalk 2007]
- 5810 µmol/min/mg (ACAT1 activity in Hep-G2 cells, 0.9 mM free cholesterol); Homo sapiens [Pramfalk 2007]
- 6230 µmol/min/mg (ACAT2 activity in Hep-G2 cells, 1 mM HDL cholesterol); Homo sapiens [Pramfalk 2007]
- 9560 µmol/min/mg (ACAT2 activity in Hep-G2 cells, 0.9 mM free cholesterol); Homo sapiens [Pramfalk 2007]

Function:
- no significant change in the amount of ACAT1 mRNA when the cells are treated with apolipoprotein AI and its lysine deletion variants with respect to control. The treatment of murine macrophages with apolipoprotein A-I mutant DELTAK107, i.e. apoA-I Helsinki, produces an increment of more than ten folds in the ACAT1 cellular level detected by western-blotting with a specific antibody. This effect is specific for the variant with the lysine deletion at the central region, since it is not produced by the lysine deletion at the C-terminus (DELTAK226) or the wild-type apoA-I. ACAT1 protein accumulation evoked by DELTAK107 in RAW cells is independent of cholesterol-loading conditions. ACAT1 protein accumulation is not accompanied by an enhanced mRNA level, but it is due to an increased translation rate or to a decreased protein degradation rate; Mus musculus [Toledo 2013]
- two human ACAT2 gene polymorphisms have significant effects on 41A-G (Glu14Gly, rs9658625) and 734C-T (Thr254Ile, rs2272296), on plasma lipid levels and coronary artery disease susceptibility; Homo sapiens [He 2015]
- drug target (developing inhibitors of SOAT1 as a potential therapeutic approach for the treatment of the lethal neurodegenerative disorder Niemann-Pick disease type C1); Homo sapiens [Farhat 2024]
- evolution (along with acyl-CoA:diacylglycerol acyltransferase 1 (DGAT1), ACAT1 and ACAT2 are founding members of the membrane-bound O-acyltransferase (MBOAT) enzyme family. MBOATs are multispan membrane enzymes that use long-chain or medium-chain fatty acyl-CoA as the first substrate, and catalyze the transfer of the fatty acyl group to the 3beta-hydroxyl moiety of a certain hydrophobic substance as the second substrate. An MBOAT contains two active sites: a histidine within a long hydrophobic peptide region, and an asparagine located within a long hydrophilic peptide region); Homo sapiens, Mus musculus [Rogers 2015]
- malfunction (ACAT1 deficiency significantly increases free cholesterol levels in hepatic stellate cells, augmenting Toll-like receptor 4, TLR4, protein and downregulating expression of transforming growth factor-beta (TGFbeta) pseudoreceptor Bambi (bone morphogenetic protein and activin membrane-bound inhibitor), leading to sensitization of hepatic stellate cells to TGFbeta activation. Exacerbation of liver fibrosis by ACAT1 deficiency is dependent on free cholesterol accumulation-induced enhancement of TLR4 signaling, effects of ACAT1 deficiency on induced liver fibrosis, overview. ACAT1 deficiency does not affect hepatocellular damage); Mus musculus [Tomita 2014]
- malfunction (ACAT1 deficiency significantly increases free cholesterol levels in hepatic stellate cells, augmenting Toll-like receptor 4, TLR4, protein and downregulating expression of transforming growth factor-beta (TGFbeta) pseudoreceptor Bambi (bone morphogenetic protein and activin membrane-bound inhibitor), leading to sensitization of hepatic stellate cells to TGFbeta activation. Exacerbation of liver fibrosis by ACAT1 deficiency is dependent on free cholesterol accumulation-induced enhancement of TLR4 signaling. ACAT1 deficiency does not affect hepatic ACAT2 expression, effects of ACAT1 deficiency on induced liver fibrosis, overview); Homo sapiens [Tomita 2014]
- malfunction (aortic atherosclerosis development is significantly lower in all mice with global or tissue-restricted SOAT2 gene deletions. Nevertheless, liver-specific and complete SOAT2-/-LDLr-/- knockout mice have less aortic cholesterol esters accumulation and smaller aortic lesions than intestine-specific SOAT2SI-/SI-LDLr-/- mice); Mus musculus [Zhang 2014]
- malfunction (blocking ACAT enzyme activity with ACAT inhibitors, or with genetic ablation of ACAT1, significantly increases macrophage apoptosis); Homo sapiens, Mus musculus [Rogers 2015]
- malfunction (decreased SOAT1 activity decreases disease severity in an Niemann-Pick disease type C1 mouse model); Mus musculus [Farhat 2024]
- malfunction (genetic deficiency, antisense oligonucleotide, or small molecule inhibitors of enzyme SOAT2 can effectively reduce atherosclerotic cardiovascular disease progression, and even promote regression of established cardiovascular disease, also causing compensatory upregulation of ABCA1 in the liver of mice. SOAT2 inhibition can also stabilize highly advanced plaques when given in the late phases of atherosclerosis progression. The ability of SOAT2 inhibitors to protect against atherosclerosis can be in part attributed to decreased intestinal cholesterol absorption, reduced hepatic very low density lipoprotein, and blunted retention of low density lipoprotein in the artery wall. Either chronic or acute inhibition of SOAT2 promotes a non-biliary pathway of reverse cholesterol transport called transintestinal cholesterol excretion. Intestine or liver specific deletion of SOAT2 is not sufficient to enhance LXR-stimulated fecal neutral sterol loss, and SOAT2 only modestly alters XR-driven reorganization of cholesterol-sensitive gene expression in the liver and small intestine); Mus musculus [Warrier 2016]
- malfunction (mice lacking ACAT1 or ACAT2 do not have a decreased PREG ester contents in adrenals, nor do they have altered levels of the three major secreted adrenal steroids in serum); Homo sapiens [Rogers 2012]
- malfunction (mice lacking ACAT1 or ACAT2 do not have a decreased pregnenolone ester contents in adrenals, nor do they have altered levels of the three major secreted adrenal steroids in serum); Homo sapiens [Rogers 2012]
- malfunction mice lacking sterol O-acyltransferase 2 have less hepatic cholesterol entrapment and improved liver function. mRNA expression levels for several markers of inflammation are all significantly lower in mutants lacking sterol O-acyltransferase 2; Mus musculus [Lopez 2018]
- metabolism (the enzyme converts cholesterol to cholesteryl esters and plays key roles in the regulation of cellular cholesterol homeostasis. It metabolizes diverse substrates including both sterols and certain steroids, and it contains two different binding sites for steroidal molecules); Homo sapiens, Mus musculus [Rogers 2015]
- metabolism (the enzyme plays a major role in the cholesterol ester cycle, and has a potential role as a regulator of reverse cholesterol transport (RCT) called transintestinal cholesterol excretion. Combination of SOAT2 inhibition with LXR agonist treatment results in a marked negative cholesterol balance. SOAT2's key role in promoting intestinal cholesterol absorption and suppressing the non-biliary TICE pathway are both likely contributing mechanisms underlying SOAT2's ability to oppose LXR-stimulated fecal cholesterol disposal); Mus musculus [Warrier 2016]
- physiological function (SOAT1 activity is attenuated by miRNAs gga-miR-181a-5pand gga-miR-429-3p through directly inhibiting TGFBR1 in the TGFbeta signaling pathway); Coturnix coturnix [Lin 2020]
- physiological function (a key event for the transformation of macrophages in foam cells is the activation of ACAT1 leading to an increased uptake of modified low-density lipoprotein, accumulation of cholesteryl esters, and decreased cholesterol efflux to high-density lipoprotein); Mus musculus [Toledo 2013]
- physiological function (a major function of ACATs is to protect against the unnecessary built up of free cholesterol within the cell membranes. ACAT1 may be involved in negatively regulating steroidogenesis in human adrenal cells. Both ACAT1 and ACAT2 can control the oxysterol levels by directly esterifying them, in a cell-type specific manner. ACAT can also control oxysterol levels by altering the cholesterol pool from which oxysterols are derived); Homo sapiens [Rogers 2015]
- physiological function (a major function of ACATs is to protect against the unnecessary built up of free cholesterol within the cell membranes. Both ACAT1 and ACAT2 can control the oxysterol levels by directly esterifying them, in a cell-type specific manner. ACAT can also control oxysterol levels by altering the cholesterol pool from which oxysterols are derived); Mus musculus [Rogers 2015]
- physiological function (a major function of ACATs is to protect against the unnecessary built up of free cholesterol within the cell membranes. In intestines, ACAT2 provides cholesteryl esters for lipoprotein assemblies. Both ACAT1 and ACAT2 can control the oxysterol levels by directly esterifying them, in a cell-type specific manner. ACAT can also control oxysterol levels by altering the cholesterol pool from which oxysterols are derived); Homo sapiens, Mus musculus [Rogers 2015]

References:
[Sgoutas 1970] Sgoutas, D.S. Effect of geometry and position of ethylenic bond upon acyl coenzyme A: cholesterol-O-acyltransferase (1970), Biochemistry, 9, 1826-1833.
[Taketani 1979] Taketani, S.; Nishino, T.; Katsuki, H. Characterization of sterol-ester synthetase in Saccharomyces cerevisiae (1979), Biochim. Biophys. Acta, 575, 148-155.
[Billheimer 1985] Billheimer, J.T. Cholesterol acyltransferase (1985), Methods Enzymol., 111, 286-293.
[Chang 1983] Chang, T.Y.; Doolittle, G.M. Acyl coenzyme A:cholesterol O-acyltransferase (1983), The Enzymes, 3rd Ed. (Boyer, P. D. , ed. ), 16, 523-539.
[Simpson 1980] Simpson, E.R.; Burkhart, M.F. Acyl CoA:cholesterol acyl transferase activity in human placental microsomes: inhibition by progesterone (1980), Arch. Biochem. Biophys., 200, 79-85.
[Doolittle 1982a] Doolittle, G.M.; Chang, T.Y. Solubilization, partial purification, and reconstitution in phosphatidylcholine-cholesterol liposomes of acyl-CoA:cholesterol acyltransferase (1982), Biochemistry, 21, 674-679.
[Kinnunen 1988] Kinnunen, P.M.; DeMichele, A.; Lange, L.G. Chemical modification of acyl-CoA:cholesterol O-acyltransferase. 1. Identification of acyl-CoA:cholesterol O-acyltransferase subtypes by differential diethyl pyrocarbonate sensitivity (1988), Biochemistry, 27, 7344-7350.
[Helgerud 1981] Helgerud, P.; Saarem, K.; Norum, K.R. Acyl-CoA:cholesterol acyltransferase in human small intestine: its activity and some properties of the enzymic reaction (1981), J. Lipid Res., 22, 271-277.
[Erickson 1980] Erickson, S.K.; Shrewsbury, M.A.; Brooks, C.; Meyer, D.J. Rat liver acyl-coenzyme A:cholesterol acyltransferase: its regulation in vivo and some of its properties in vitro (1980), J. Lipid Res., 21, 930-941.
[Balasubramaniam 1978] Balasubramaniam, S.; Venkatesan, S.; Mitropoulos, K.A.; Peters, T.J. The submicrosomal localization of acyl-coenzyme A-cholesterol acyltransferase and its substrate, and of cholesteryl esters in rat liver (1978), Biochem. J., 174, 863-872.
[Marco 1986] Marco, C.; Morillas, L.G.; Garcia-Peregrin, E. Acyl coenzyme A:cholesterol acyltransferase in neonatal chick brain (1986), Biochim. Biophys. Acta, 875, 599-604.
[Brecher 1980] Brecher, P.; Chan, C.T. Properties of acyl-CoA:cholesterol O-acyltransferase in aortic microsomes from atherosclerotic rabbits (1980), Biochim. Biophys. Acta, 617, 458-471.
[Suckling 1983] Suckling, K.E.; Tocher, D.R.; Smellie, C.G.; Boyd, G.S. In vitro regulation of bovine adrenal cortical acyl-CoA: cholesterol acyltransferase and comparison with the rat liver enzyme (1983), Biochim. Biophys. Acta, 753, 422-429.
[Doolittle 1982b] Doolittle, G.M.; Chang, T.Y. Acyl-CoA:cholesterol acyltransferase in Chinese hamster ovary cells. Enzyme activity determined after reconstitution in phospholipid/cholesterol liposomes (1982), Biochim. Biophys. Acta, 713, 529-537.
[Kaduce 1978] Kaduce, T.L.; Schmidt, R.W.; Spector, A.A. Acylcoenzyme A:cholesterol acyltransferase activity: solubilization and reconstitution in liposomes (1978), Biochem. Biophys. Res. Commun., 81, 462-468.
[Cadigan 1988] Cadigan, K.M.; Chang, T.Y. A simple method for reconstitution of CHO cell and human fibroblast acyl coenzyme A:cholesterol acyltransferase activity into liposomes (1988), J. Lipid Res., 29, 1683-1692.
[Cheng 1995] Cheng, D.; Chang C.C.Y.; Qu, X.; Chang, T. Activation of acyl-coenzyme A:cholesterol acyltransferase by cholesterol or by oxysterol in a cell-free system (1995), J. Biol. Chem., 270, 685-695.
[Yu 1996] Yu, C.; Kennedy, N.J.; Chang, C.C.Y.; Rothblatt, J.A. Molecular cloning and characterization of two isoforms of Saccharomyces cerevisiae acyl-CoA:sterol acyltransferase (1996), J. Biol. Chem., 271, 24157-24163.
[Bhuvaneswaran 1997] Bhuvaneswaran, C.; Synouri-Vrettakou, S.; Mitropoulos, K.A. Activation of acyl-CoA:cholesterol acyltransferase in rat liver microsomes by 25-hydroxycholesterol (1997), Biochem. Pharmacol., 53, 27-34.
[Kerkhoff 1997] Kerkhoff, C.; Beuck, M.; Threige-Rasmussen, J.; Spener, F.; Knudsen, J.; Schmitz, G. Acyl-CoA binding protein (ACBP) regulates acyl-CoA:cholesterol acyltransferase (ACAT) in human mononuclear phagocytes (1997), Biochim. Biophys. Acta, 1346, 163-172.
[Chang 1997] Chang, T.Y.; Chang, C.C.Y.; Cheng, D. Acyl-coenzyme A:cholesterol acyltransferase (1997), Annu. Rev. Biochem., 66, 613-638.
[Anderson 1998] Anderson, R.A.; Joyce, C.; Davis, M.; Reagan, J.W.; Clark, M.; Shelness, G.S.; Rudel, L.L. Identification of a form of acyl-CoA:cholesterol acyltransferase specific to liver and intestine in nonhuman primates (1998), J. Biol. Chem., 273, 26747-26754.
[Vajda 1999] Vajda, K.; Ferguson, M.W.J.; Shand, J.H.; Noble, R.C.; Speake, B.K. Activities of acyl-CoA:cholesterol acyltransferase and cholesteryl ester hydrolase in the yolk sac membrane of the alligator (Alligator mississippiensis) embryo (1999), Comp. Biochem. Physiol. B, 122, 301-307.
[Lee 2000] Lee, R.G.; Willingham, M.C.; Davis, M.A.; Skinner, K.A.; Rudel, L.L. Differential expression of ACAT1 and ACAT2 among cells within liver, intestine, kidney, and adrenal of nonhuman primates (2000), J. Lipid Res., 41, 1991-2001.
[Yu 2002] Yu, C.; Zhang, Y.; Lu, X.; Chen, J.; Chang, C.C.Y.; Chang, T. Role of the N-terminal hydrophilic domain of acyl-coenzyme A:cholesterol acyltransferase 1 on the enzymes's quaternary structure and catalytic efficiency (2002), Biochemistry, 41, 3762-3769.
[Kim 2004] Kim, K.Y.; Shin, Y.K.; Park, J.C.; Kim, J.H.; Yang, H.; Han, D.M.; Paik, Y.K. Molecular cloning and biochemical characterization of Candida albicans acyl-CoA:sterol acyltransferase, a potential target of antifungal agents (2004), Biochem. Biophys. Res. Commun., 319, 911-919.
[Park 2007] Park, Y.D.; Lee, W.S.; An, S.; Jeong, T.S. Human acyl-CoA: cholesterol acyltransferase inhibitory activities of aliphatic acid amides from Zanthoxylum piperitum DC (2007), Biol. Pharm. Bull., 30, 205-207.
[Benfatti 2007] Benfatti, F.; Cardillo, G.; Gentilucci, L.; Tolomelli, A. Synthesis and biological evaluation of unprecedented classes of spiro-beta-lactams and azido-beta-lactams as acyl-CoA:cholesterol acyltransferase inhibitors (2007), Bioorg. Med. Chem. Lett., 17, 1946-1950.
[Ohshiro 2007] Ohshiro, T.; Rudel, L.L.; Omura, S.; Tomoda, H. Selectivity of microbial acyl-CoA: cholesterol acyltransferase inhibitors toward isozymes (2007), J. Antibiot., 60, 43-51.
[Song 2008] Song, M.C.; Yang, H.J.; Jeong, T.S.; Kim, K.T.; Baek, N.I. Heterocyclic compounds from Chrysanthemum coronarium L. and their inhibitory activity on hACAT-1, hACAT-2, and LDL-oxidation (2008), Arch. Pharm. Res., 31, 573-578.
[Fujiwara 2007] Fujiwara, Y.; Kiyota, N.; Hori, M.; Matsushita, S.; Iijima, Y.; Aoki, K.; Shibata, D.; Takeya, M.; Ikeda, T.; Nohara, T.; Nagai, R. Esculeogenin A, a new tomato sapogenol, ameliorates hyperlipidemia and atherosclerosis in ApoE-deficient mice by inhibiting ACAT (2007), Arterioscler. Thromb. Vasc. Biol., 27, 2400-2406.
[Parini 2008] Parini, P.; Gustafsson, U.; Davis, M.A.; Larsson, L.; Einarsson, C.; Wilson, M.; Rudling, M.; Tomoda, H.; Omura, S.; Sahlin, S.; Angelin, B.; Rudel, L.L.; Eriksson, M. Cholesterol synthesis inhibition elicits an integrated molecular response in human livers including decreased ACAT2 (2008), Arterioscler. Thromb. Vasc. Biol., 28, 1200-1206.
[Ikenoya 2007] Ikenoya, M.; Yoshinaka, Y.; Kobayashi, H.; Kawamine, K.; Shibuya, K.; Sato, F.; Sawanobori, K.; Watanabe, T.; Miyazaki, A. A selective ACAT-1 inhibitor, K-604, suppresses fatty streak lesions in fat-fed hamsters without affecting plasma cholesterol levels (2007), Atherosclerosis, 191, 290-297.
[Pramfalk 2007] Pramfalk, C.; Angelin, B.; Eriksson, M.; Parini, P. Cholesterol regulates ACAT2 gene expression and enzyme activity in human hepatoma cells (2007), Biochem. Biophys. Res. Commun., 364, 402-409.
[An 2007] An, S.; Park, Y.; Paik, Y.; Jeong, T.; Lee, W.S. Human ACAT inhibitory effects of shikonin derivatives from Lithospermum erythrorhizon (2007), Bioorg. Med. Chem. Lett., 17, 1112-1116.
[Lee 2008] Lee, J.H.; Ryu, Y.B.; Lee, B.W.; Kim, J.H.; Lee, W.S.; Park, Y.; Jeong, T.; Park, K.H. Human acyl-CoA:cholesterol acyltransferase (hACAT) inhibitory activities of triterpenoids from roots of Glycine max (L.) merr (2008), Bull. Korean Chem. Soc., 29, 615-619.
[Das 2008a] Das, A.; Davis, M.A.; Tomoda, H.; Omura, S.; Rudel, L.L. Identification of the interaction site within acyl-CoA:cholesterol acyltransferase 2 for the isoform-specific inhibitor pyripyropene A (2008), J. Biol. Chem., 283, 10453-10460.
[He 2007] He, P.; Cheng, B.; Wang, Y.; Wang, H. Effect of tumor necrosis factor-alpha on acyl coenzyme A: cholesteryl acyltransferase activity and ACAT1 gene expression in THP-1 macrophages (2007), J. Huazhong Univ. Sci. Technol. Med. Sci., 27, 170-172.
[Rho 2007] Rho, M.; Lee, S.W.; Park, H.R.; Choi, J.; Kang, J.Y.; Kim, K.; Lee, H.S.; Kim, Y.K. ACAT inhibition of alkamides identified in the fruits of Piper nigrum (2007), Phytochemistry, 68, 899-903.
[Chen 2009] Chen, L.; Lafond, J.; Pelletier, R.M. A novel technical approach for the measurement of individual ACAT-1 and ACAT-2 enzymatic activity in the testis (2009), Methods Mol. Biol., 550, 169-177.
[Chang 2010] Chang, C.C.; Miyazaki, A.; Dong, R.; Kheirollah, A.; Yu, C.; Geng, Y.; Higgs, H.N.; Chang, T.Y. Purification of recombinant acyl-coenzyme A:cholesterol acyltransferase 1 (ACAT1) from H293 cells and binding studies between the enzyme and substrates using difference intrinsic fluorescence spectroscopy (2010), Biochemistry, 49, 9957-9963.
[Rogers 2012] Rogers, M.A.; Liu, J.; Kushnir, M.M.; Bryleva, E.; Rockwood, A.L.; Meikle, A.W.; Shapiro, D.; Vaisman, B.L.; Remaley, A.T.; Chang, C.C.; Chang, T.Y. Cellular pregnenolone esterification by acyl-CoA:cholesterol acyltransferase (2012), J. Biol. Chem., 287, 17483-17492.
[Ohtawa 2013b] Ohtawa, M.; Yamazaki, H.; Matsuda, D.; Ohshiro, T.; Rudel, L.L.; Omura, S.; Tomoda, H.; Nagamitsu, T. Synthesis and structure-activity relationship of pyripyropene A derivatives as potent and selective acyl-CoA:cholesterol acyltransferase 2 (ACAT2) inhibitors: part 2 (2013), Bioorg. Med. Chem. Lett., 23, 2659-2662.
[Zhang 2014] Zhang, J.; Sawyer, J.K.; Marshall, S.M.; Kelley, K.L.; Davis, M.A.; Wilson, M.D.; Brown, J.M.; Rudel, L.L. Cholesterol esters (CE) derived from hepatic sterol O-acyltransferase 2 (SOAT2) are associated with more atherosclerosis than CE from intestinal SOAT2 (2014), Circ. Res., 115, 826-833.
[He 2015] He, X.; Leow, K.Y.; Yang, H.; Heng, C.K. Functional characterization of two single nucleotide polymorphisms of acyl-coenzyme A:cholesterol acyltransferase 2 (2015), Gene, 566, 236-241.
[Tomita 2014] Tomita, K.; Teratani, T.; Suzuki, T.; Shimizu, M.; Sato, H.; Narimatsu, K.; Usui, S.; Furuhashi, H.; Kimura, A.; Nishiyama, K.; Maejima, T.; Okada, Y.; Kurihara, C.; Shimamura, K.; Ebinuma, H.; Saito, H.; Yokoyama, H.; Watanabe, C.; Komoto, S.; Nagao, S.; Sugiyama, K.; Aosasa, S.; Hatsuse, K.; Yamamoto, J.; Hibi, T.; Miura, S.; Hokari, R.; Kanai, T. Acyl-CoA:cholesterol acyltransferase 1 mediates liver fibrosis by regulating free cholesterol accumulation in hepatic stellate cells (2014), J. Hepatol., 61, 98-106.
[Rogers 2015] Rogers, M.A.; Liu, J.; Song, B.L.; Li, B.L.; Chang, C.C.; Chang, T.Y. Acyl-CoA:cholesterol acyltransferases (ACATs/SOATs): enzymes with multiple sterols as substrates and as activators (2015), J. Steroid Biochem. Mol. Biol., 151, 102-107.
[Warrier 2016] Warrier, M.; Zhang, J.; Bura, K.; Kelley, K.; Wilson, M.D.; Rudel, L.L.; Brown, J.M. Sterol O-acyltransferase 2-driven cholesterol esterification opposes liver X receptor-stimulated fecal neutral sterol loss (2016), Lipids, 51, 151-157.
[Toledo 2013] Toledo, J.D.; Garda, H.A.; Cabaleiro, L.V.; Cuellar, A.; Pellon-Maison, M.; Gonzalez-Baro, M.R.; Gonzalez, M.C. Apolipoprotein A-I Helsinki promotes intracellular acyl-CoA cholesterol acyltransferase (ACAT) protein accumulation (2013), Mol. Cell. Biochem., 377, 197-205.
[Lopez 2018] Lopez, A.M.; Jones, R.D.; Repa, J.J.; Turley, S.D. Niemann-Pick C1-deficient mice lacking sterol O-acyltransferase 2 have less hepatic cholesterol entrapment and improved liver function (2018), Am. J. Physiol. Gastrointest. Liver Physiol., 315, G454-G463 .
[Lin 2020] Lin, H.; Lin, C.; Mersmann, H.; Ding, S. Sterol-O acyltransferase 1 is inhibited by gga-miR-181a-5p and gga-miR-429-3p through the TGFbeta pathway in endodermal epithelial cells of Japanese quail (2020), Comp. Biochem. Physiol. B Biochem. Mol. Biol., 240, 110376 .
[Iwasaki 2017] Iwasaki, A.; Tadenuma, T.; Sumimoto, S.; Ohshiro, T.; Ozaki, K.; Kobayashi, K.; Teruya, T.; Tomoda, H.; Suenaga, K. Biseokeaniamides A, B, and C, sterol O-Acyltransferase inhibitors from an Okeania sp. marine cyanobacterium (2017), J. Nat. Prod., 80, 1161-1166 .
[Farhat 2024] Farhat, N.Y.; Alexander, D.; McKee, K.; Iben, J.; Rodriguez-Gil, J.L.; Wassif, C.A.; Cawley, N.X.; Balch, W.E.; Porter, F.D. Sterol O-acyltransferase 1 (SOAT1) a genetic modifier of Niemann-Pick disease, type C1 (2024), Int. J. Mol. Sci., 25, 4217.